Type: protein
Organism: Homo sapiens

Targets:
- [this protein] up-regulates the activity of CDK2 by relocalization. PMID 26297806
- [this protein] up-regulates the activity of MAP2K4 by relocalization. PMID 30566428
- [this protein] up-regulates the activity of MAP2K7 by relocalization. PMID 30566428
- [this protein] up-regulates the activity of MAP3K3 by relocalization. PMID 30566428
- [this protein] up-regulates the activity of MAPK8 by relocalization. PMID 30566428

Regulator: WDR62
Identifier: O43379
Protein name: WD repeat-containing protein 62